(3R)-Citramalyl-CoA (cpd31318) in ModelSEED biochemistry

formula C26H37N7O20P3S, charge -5, mass 897.1418; SMILES CC(O)(CC(=O)SCCNC(=O)CCNC(=O)[C@H](O)C(C)(C)COP(=O)([O-])OP(=O)([O-])OC[C@H]1O[C@@H](n2cnc3c(N)ncnc32)[C@H](O)[C@@H]1OP(=O)([O-])[O-])C(=O)[O-]; InChIKey XYGOWHUIVNMEIA-FCVHJOHKSA-I

Synonyms: (R)-Citramalyl-CoA; D-Citramalyl-CoA

KEGG C20746

Formed in:
- Succinyl-CoA + D-Citramalate <=> Succinate + (3R)-Citramalyl-CoA (rxn40388, EC 2.8.3.20)
Consumed in:
- (3R)-Citramalyl-CoA <=> Pyruvate + Acetyl-CoA (rxn40417, EC 4.1.3.46)